EC 2.3.1.76, retinol O-fatty-acyltransferase (SABIO-RK enzyme)
Other names: acyl-CoA:retinol O-acyltransferase; retinol acyltransferase; retinol fatty-acyltransferase
Class: Transferases > Acyltransferases > Acyltransferases

Reactions measured:
- Acyl-CoA + Retinol <-> Coenzyme A + Retinyl ester
- Palmitoyl-CoA + Retinol <-> Coenzyme A + All-trans-Retinyl palmitate
- Palmitoyl-CoA + Retinol <-> Coenzyme A + 11-cis-Retinyl palmitate
- Palmitoyl-CoA + 11-cis-Retinol <-> Coenzyme A + 11-cis-Retinyl palmitate
- Palmitoyl-CoA + 11-cis-Retinol <-> Coenzyme A + All-trans-Retinyl palmitate